Phosphatidylinositol:ceramide inositolphosphotransferase (gene (REFSEQ) PHOSPHATIDYLCHOLINE:CERAMIDE CHOLINEPHOSPHOTRANSFERASE 2, UniProt Q4E4I4, HMDBP12087); also called TcSLS1.1, Inositol-phosphorylceramide synthase, Sphingolipid synthase, IPC synthase

Organism: Trypanosoma cruzi strain CL Brener
EC: 2.7.8.-
Specific function: Bidirectional lipid inositolphosphotransferase capable of converting phosphatidylinositol (PI) and ceramide to inositol-phosphorylceramide (IPC) and diacylglycerol (DAG) and vice versa. Direction is dependent on the relative concentrations of DAG and ceramide as phosphoinositol acceptors. Essential for viability of the pathogenic bloodstream stage of this human protozoan parasite and, consequently, can be considered as potential drug target.
Domains: PAP2_C (PF14360)

Pathways
sphingolipid metabolism

Associated metabolites
Diacylglycerol

Gene Ontology
Biological process: sphingolipid metabolic process
Cellular component: integral to membrane
Molecular function: kinase activity

References
PMID 20457606, PMID 16020725